Ada (MGI:MGI:87916)
GO-CAM causal activity model. Organism: Mus musculus.

Annotated activities:
- Ada has adenosine deaminase activity; occurs in heart [PMID 8663040, PMID 8894685]
- Ada has adenosine deaminase activity; occurs in stomach [PMID 8894685]
- Ada has adenosine deaminase activity; occurs in brain [PMID 8663040, PMID 8894685]
- Ada has adenosine deaminase activity; occurs in tongue [PMID 11591798, PMID 8663040, PMID 8894685, PMID 9478961]
- Ada has adenosine deaminase activity; occurs in esophagus [PMID 8663040]
- Ada has adenosine deaminase activity; occurs in spleen [PMID 8663040, PMID 8894685, PMID 9478961]
- Ada has adenosine deaminase activity; occurs in lung [PMID 8663040, PMID 8894685]
- Ada has adenosine deaminase activity; occurs in thymus [PMID 11591798, PMID 8663040, PMID 8894685, PMID 9478961]
- Ada has adenosine deaminase activity; occurs in liver [PMID 8663040, PMID 8894685]
- Ada has adenosine deaminase activity; occurs in placenta [PMID 1618849]
- Ada has adenosine deaminase activity; occurs in blood [PMID 8663040, PMID 9478961]
- Ada has adenosine deaminase activity; occurs in large intestine [PMID 8663040, PMID 9478961]
- Ada has adenosine deaminase activity; occurs in femur [PMID 8894685]
- Ada has adenosine deaminase activity; occurs in small intestine [PMID 11591798, PMID 8663040, PMID 9478961]
- Ada has adenosine deaminase activity; occurs in bladder [PMID 8894685]
- Ada has adenosine deaminase activity; occurs in adrenal gland [PMID 8894685]
- Ada has adenosine deaminase activity; occurs in stomach proventricular region [PMID 11591798, PMID 8663040, PMID 8894685, PMID 9478961]
- Ada has adenosine deaminase activity; occurs in eye [PMID 8894685]
- Ada has adenosine deaminase activity; occurs in metanephros [PMID 8663040, PMID 8894685]
- Ada has adenosine deaminase activity; occurs in duodenum [PMID 8894685]
- Ada has adenosine deaminase activity; occurs in ovary [PMID 8894685]
- Ada has adenosine deaminase activity; occurs in colon [PMID 8894685]
- Ada has adenosine deaminase activity; occurs in embryo [PMID 7731963]
- Ada has adenosine deaminase activity; occurs in bone marrow [PMID 8894685]
- Ada has adenosine deaminase activity; occurs in trachea [PMID 8894685]
- Ada has adenosine deaminase activity; occurs in skeletal musculature [PMID 8894685]
- Ada has adenosine deaminase activity [PMID 2015347]
- Ada has adenosine deaminase activity; occurs in skin [PMID 8894685]
- Ada has adenosine deaminase activity; occurs in lymph node [PMID 8894685]
- Ada acts causally upstream of or within negative regulation of apoptotic process [PMID 7670465, PMID 8171392]
- Ada acts causally upstream of or within adenosine catabolic process (occurs in large intestine) [PMID 8663040, PMID 9478961]
- Ada acts causally upstream of or within dATP catabolic process (occurs in spleen) [PMID 14607964, PMID 9478961]
- Ada acts causally upstream of or within in utero embryonic development [PMID 7731963]
- Ada acts causally upstream of or within xanthine biosynthetic process (occurs in ileum) [PMID 10720488]
- Ada acts causally upstream of or within inosine biosynthetic process (occurs in heart) [PMID 8663040, PMID 8894685]
- Ada acts causally upstream of or within adenosine catabolic process (occurs in spleen) [PMID 14607964, PMID 8663040, PMID 8894685, PMID 9478961]
- Ada acts causally upstream of or within adenosine catabolic process (occurs in metanephros) [PMID 8663040, PMID 8894685, PMID 9478961]
- Ada acts causally upstream of or within adenosine catabolic process (occurs in femur) [PMID 8894685]
- Ada acts causally upstream of or within adenosine catabolic process (occurs in blood) [PMID 8663040, PMID 9478961]
- Ada acts causally upstream of or within negative regulation of mucus secretion [PMID 15240734]
- Ada acts causally upstream of or within deoxyadenosine catabolic process (occurs in ileum) [PMID 10720488]
- Ada acts causally upstream of or within positive regulation of heart rate [PMID 16626672]
- Ada acts causally upstream of or within adenosine catabolic process (occurs in lung) [PMID 15630442, PMID 7670465, PMID 8663040, PMID 8894685, PMID 9478961]
- Ada acts causally upstream of or within inosine biosynthetic process (occurs in bladder) [PMID 8894685]
- Ada acts causally upstream of or within deoxyadenosine catabolic process (occurs in esophagus) [PMID 10720488]
- Ada acts causally upstream of or within adenosine catabolic process (occurs in small intestine) [PMID 11591798, PMID 8663040, PMID 9478961]
- Ada acts causally upstream of or within adenosine catabolic process (occurs in heart) [PMID 8663040, PMID 8894685]
- Ada acts causally upstream of or within negative regulation of mature B cell apoptotic process [PMID 14607964]
- Ada acts causally upstream of or within inosine biosynthetic process (occurs in esophagus) [PMID 10720488, PMID 8663040]
- Ada acts causally upstream of or within deoxyadenosine catabolic process (occurs in bone marrow) [PMID 14607964]
- Ada acts causally upstream of or within adenosine catabolic process (occurs in colon) [PMID 8894685]
- Ada acts causally upstream of or within adenosine catabolic process (occurs in bone marrow) [PMID 14607964, PMID 8894685]
- Ada acts causally upstream of or within inosine biosynthetic process (occurs in skeletal musculature) [PMID 8894685]
- Ada acts causally upstream of or within inosine biosynthetic process (occurs in metanephros) [PMID 8663040, PMID 8894685]
- Ada acts causally upstream of or within adenosine catabolic process (occurs in embryo) [PMID 7731963]
- Ada acts causally upstream of or within inosine biosynthetic process (occurs in eye) [PMID 8894685]
- Ada acts causally upstream of or within deoxyadenosine catabolic process (occurs in spleen) [PMID 14607964, PMID 9478961]
- Ada acts causally upstream of or within adenosine catabolic process (occurs in trachea) [PMID 8894685]
- Ada acts causally upstream of or within inosine biosynthetic process (occurs in liver) [PMID 8663040, PMID 8894685]
- Ada acts causally upstream of or within inosine biosynthetic process (occurs in ovary) [PMID 8894685]
- Ada acts causally upstream of or within inosine biosynthetic process (occurs in embryo) [PMID 7731963]
- Ada acts causally upstream of or within inosine biosynthetic process (occurs in femur) [PMID 8894685]
- Ada acts causally upstream of or within adenosine catabolic process (occurs in esophagus) [PMID 10720488, PMID 8663040]
- Ada acts causally upstream of or within adenosine catabolic process (occurs in thymus) [PMID 11591798, PMID 7670465, PMID 8663040, PMID 8894685, PMID 9478961]
- Ada acts causally upstream of or within inosine biosynthetic process (occurs in adrenal gland) [PMID 8894685]
- Ada acts causally upstream of or within positive regulation of germinal center formation [PMID 14607964]
- Ada acts causally upstream of or within inosine biosynthetic process (occurs in brain) [PMID 8663040, PMID 8894685]
- Ada acts causally upstream of or within inosine biosynthetic process (occurs in thymus) [PMID 8663040, PMID 8894685]
- Ada acts causally upstream of or within lung alveolus development (results in development of lung alveolus) [PMID 10899903]
- Ada acts causally upstream of or within deoxyadenosine catabolic process (occurs in duodenum) [PMID 10720488]
- Ada acts causally upstream of or within inosine biosynthetic process (occurs in spleen) [PMID 8663040, PMID 8894685]
- Ada acts causally upstream of or within trophectodermal cell differentiation (occurs in placenta; results in acquisition of features of trophoblast cell) [PMID 9272950]
- Ada acts causally upstream of or within adenosine catabolic process (occurs in stomach proventricular region) [PMID 10720488, PMID 11591798, PMID 8663040, PMID 8894685, PMID 9478961]
- Ada acts causally upstream of or within inosine biosynthetic process (occurs in placenta) [PMID 1618849]
- Ada acts causally upstream of or within adenosine catabolic process (occurs in ileum) [PMID 10720488]
- Ada acts causally upstream of or within inosine biosynthetic process [GO_REF:0000008]
- Ada acts causally upstream of or within deoxyadenosine catabolic process (occurs in tongue) [PMID 10720488]
- Ada acts causally upstream of or within adenosine catabolic process (occurs in placenta) [PMID 9272950]
- Ada acts causally upstream of or within inosine biosynthetic process (occurs in duodenum) [PMID 10720488, PMID 8894685]
- Ada acts causally upstream of or within negative regulation of leukocyte migration [PMID 15240734]
- Ada acts causally upstream of or within dATP catabolic process (occurs in thymus) [PMID 7670465, PMID 9478961]
- Ada acts causally upstream of or within adenosine catabolic process (occurs in ovary) [PMID 8894685]
- Ada acts causally upstream of or within dATP catabolic process (occurs in lung) [PMID 7670465, PMID 9478961]
- Ada acts causally upstream of or within hypoxanthine biosynthetic process (occurs in jejunum) [PMID 10720488]
- Ada acts causally upstream of or within inosine biosynthetic process (occurs in skin) [PMID 8894685]
- Ada acts causally upstream of or within dATP catabolic process (occurs in liver) [PMID 9478961]
- Ada acts causally upstream of or within positive regulation of T cell differentiation (occurs in liver) [PMID 7731963]
- Ada acts causally upstream of or within adenosine catabolic process (occurs in eye) [PMID 8894685]
- Ada acts causally upstream of or within inosine biosynthetic process (occurs in ileum) [PMID 10720488]
- Ada acts causally upstream of or within dATP catabolic process (occurs in serum) [PMID 9478961]
- Ada acts causally upstream of or within deoxyadenosine catabolic process (occurs in embryo) [PMID 7731963]
- Ada acts causally upstream of or within deoxyadenosine catabolic process (occurs in liver) [PMID 7670465, PMID 9478961]
- Ada acts causally upstream of or within inosine biosynthetic process (occurs in stomach) [PMID 8894685]
- Ada acts causally upstream of or within positive regulation of T cell receptor signaling pathway [PMID 11435465]
- Ada acts causally upstream of or within hypoxanthine biosynthetic process (occurs in duodenum) [PMID 10720488]
- Ada acts causally upstream of or within adenosine catabolic process (occurs in brain) [PMID 8663040, PMID 8894685]
- Ada acts causally upstream of or within negative regulation of inflammatory response [PMID 11591798]
- Ada acts causally upstream of or within adenosine catabolic process (occurs in penis) [PMID 18340377]
- Ada acts causally upstream of or within deoxyadenosine catabolic process (occurs in thymus) [PMID 9478961]
- Ada acts causally upstream of or within adenosine catabolic process (occurs in uterus) [PMID 2015347]
- Ada acts causally upstream of or within inosine biosynthetic process (occurs in bone marrow) [PMID 8894685]
- Ada acts causally upstream of or within inosine biosynthetic process (occurs in small intestine) [PMID 8663040]
- Ada acts causally upstream of or within germinal center B cell differentiation (occurs in spleen; results in acquisition of features of germinal center B cell) [PMID 14607964]
- Ada acts causally upstream of or within adenosine catabolic process (occurs in liver) [PMID 7670465, PMID 8663040, PMID 8894685, PMID 9478961]
- Ada acts causally upstream of or within positive regulation of T cell activation [PMID 10845921, PMID 11435465]
- Ada acts causally upstream of or within adenosine catabolic process (occurs in bladder) [PMID 8894685]
- Ada acts causally upstream of or within inosine biosynthetic process (occurs in uterus) [PMID 2015347]
- Ada acts causally upstream of or within adenosine catabolic process (occurs in adrenal gland) [PMID 8894685]
- Ada acts causally upstream of or within adenosine catabolic process [PMID 2387582]
- Ada acts causally upstream of or within deoxyadenosine catabolic process (occurs in lung) [PMID 9478961]
- Ada acts causally upstream of or within positive regulation of smooth muscle contraction [PMID 18340377]
- Ada acts causally upstream of or within xanthine biosynthetic process (occurs in jejunum) [PMID 10720488]
- Ada acts causally upstream of or within inosine biosynthetic process (occurs in lung) [PMID 8663040, PMID 8894685]
- Ada acts causally upstream of or within hypoxanthine biosynthetic process (occurs in esophagus) [PMID 10720488]
- Ada acts causally upstream of or within dATP catabolic process (occurs in metanephros) [PMID 9478961]
- Ada acts causally upstream of or within inosine biosynthetic process (occurs in lymph node) [PMID 8894685]
- Ada acts causally upstream of or within xanthine biosynthetic process (occurs in tongue) [PMID 10720488]
- Ada acts causally upstream of or within deoxyadenosine catabolic process (occurs in serum) [PMID 9478961]
- Ada acts causally upstream of or within positive regulation of calcium-mediated signaling [PMID 11435465]
- Ada acts causally upstream of or within xanthine biosynthetic process (occurs in esophagus) [PMID 10720488]
- Ada acts causally upstream of or within adenosine catabolic process (occurs in tongue) [PMID 10720488, PMID 11591798, PMID 8663040, PMID 8894685, PMID 9478961]
- Ada acts causally upstream of or within Peyer's patch development (results in development of small intestine) [PMID 10720488]
- Ada acts causally upstream of or within positive regulation of T cell differentiation (occurs in thymus) [PMID 9478961]
- Ada acts causally upstream of or within inosine biosynthetic process (occurs in tongue) [PMID 10720488, PMID 8663040, PMID 8894685]
- Ada acts causally upstream of or within deoxyadenosine catabolic process (occurs in placenta) [PMID 9272950]
- Ada acts causally upstream of or within adenosine catabolic process (occurs in skin) [PMID 8894685]
- Ada acts causally upstream of or within hypoxanthine biosynthetic process (occurs in tongue) [PMID 10720488]
- Ada acts causally upstream of or within inosine biosynthetic process (occurs in colon) [PMID 8894685]
- Ada acts causally upstream of or within inosine biosynthetic process (occurs in stomach proventricular region) [PMID 10720488, PMID 8663040, PMID 8894685]
- Ada acts causally upstream of or within regulation of T cell differentiation (occurs in thymus) [PMID 7670465]
- Ada acts causally upstream of or within adenosine catabolic process (occurs in jejunum) [PMID 10720488]
- Ada acts causally upstream of or within deoxyadenosine catabolic process (occurs in stomach proventricular region) [PMID 10720488]
- Ada acts causally upstream of or within adenosine catabolic process (occurs in stomach) [PMID 8894685]
- Ada acts causally upstream of or within adenosine catabolic process (occurs in duodenum) [PMID 10720488, PMID 8894685]
- Ada acts causally upstream of or within inosine biosynthetic process (occurs in trachea) [PMID 8894685]
- Ada acts causally upstream of or within adenosine catabolic process (occurs in enucleate erythrocyte) [PMID 7670465]
- Ada acts causally upstream of or within hypoxanthine biosynthetic process (occurs in stomach proventricular region) [PMID 10720488]
- Ada acts causally upstream of or within deoxyadenosine catabolic process (occurs in metanephros) [PMID 9478961]
- Ada acts causally upstream of or within embryonic digestive tract development (results in development of small intestine epithelium) [PMID 7670465]
- Ada acts causally upstream of or within deoxyadenosine catabolic process (occurs in jejunum) [PMID 10720488]
- Ada acts causally upstream of or within inosine biosynthetic process (occurs in large intestine) [PMID 8663040]
- Ada acts causally upstream of or within liver development (results in development of liver) [PMID 7670465]
- Ada acts causally upstream of or within positive regulation of B cell proliferation [PMID 14607964]
- Ada acts causally upstream of or within hypoxanthine biosynthetic process (occurs in ileum) [PMID 10720488]
- Ada acts causally upstream of or within adenosine catabolic process (occurs in serum) [PMID 9478961]
- Ada acts causally upstream of or within xanthine biosynthetic process (occurs in duodenum) [PMID 10720488]
- Ada acts causally upstream of or within negative regulation of penile erection [PMID 18340377]
- Ada acts causally upstream of or within placenta development (results in development of placenta) [PMID 9272950]
- Ada acts causally upstream of or within xanthine biosynthetic process (occurs in stomach proventricular region) [PMID 10720488]
- Ada acts causally upstream of or within negative regulation of thymocyte apoptotic process [PMID 11067867]
- Ada acts causally upstream of or within positive regulation of T cell differentiation in thymus [PMID 16670300]
- Ada acts causally upstream of or within adenosine catabolic process (occurs in skeletal musculature) [PMID 8894685]
- Ada acts causally upstream of or within adenosine catabolic process (occurs in lymph node) [PMID 8894685]
- Ada acts causally upstream of or within deoxyadenosine catabolic process [PMID 7592575]
- Ada acts causally upstream of or within dATP catabolic process (occurs in embryo) [PMID 7731963]
- Ada acts causally upstream of or within inosine biosynthetic process (occurs in jejunum) [PMID 10720488]
- Ada acts causally upstream of or within lung development (results in development of lung) [PMID 7670465]
- Ada acts causally upstream of or within dATP catabolic process [PMID 7592575]
- Ada acts causally upstream of or within dATP catabolic process (occurs in enucleate erythrocyte) [PMID 7670465]
- Ada acts causally upstream of or within positive regulation of alpha-beta T cell differentiation [PMID 12163459]
Other statements:
- Ada (located in cytoplasm) [PMID 11940672]